Relations of Homo sapiens C1orf35 in Comparative Toxicogenomics Database, through Pathway Commons
Gene-to-gene relations here were derived automatically, often by joining two papers through a shared chemical. They need not mean that one gene acts on the other.

C1orf35 has its state changed by OGA.
C1orf35 is affected by FR900359 [PMID 37730182]; enzyme inhibitor [PMID 23301498]; ribonucleotide.